# Neurexophilin and PC-esterase domain containing
Organism: Homo sapiens
Source: HGNC, mainclass

Members (4):
1. NXPE1, NXPE2, NXPE3, NXPE4